# Fndc5 (fibronectin type III domain containing 5)

Organism: Mus musculus
Source: PhosphoSitePlus regulatory sites

Modified sites with a known effect (5):
- K158 acetylation: KTPREAEkMASKNKD | function: ubiquitination | note: SIRT2-dependent  deacetylation  and deubiquitination increases stability | PMID 33754067
- K162 acetylation: EAEKMASkNKDEVTM | function: ubiquitination | note: SIRT2-dependent  deacetylation  and deubiquitination increases stability | PMID 33754067
- K208 acetylation: CRQYDIIkDNEPNNN | function: ubiquitination | note: SIRT2-dependent  deacetylation  and deubiquitination increases stability | PMID 33754067
- K216 acetylation: DNEPNNNkEKTKSAS | function: ubiquitination | note: SIRT2-dependent  deacetylation  and deubiquitination increases stability | PMID 33754067
- K218 acetylation: EPNNNKEkTKSASET | function: ubiquitination | note: SIRT2-dependent  deacetylation  and deubiquitination increases stability | PMID 33754067

Protein type: Membrane protein, integral
UniProt: Q8K4Z2
